Kinetic measurements of one enzymatic reaction
Thermus thermophilus: norspermine synthase (EC 2.5.1.126), speE (Q5SK28). Source: Crystal structures and enzymatic properties of a triamine/agmatine aminopropyltransferase from Thermus thermophilus (PMID 21458463).
  forward direction; recombinant; pH 9, 37 °C; Km(Bis(3-aminopropyl)amine) 5.7e-07 M, concentration(unknown compound) 0.0001 mg/ml, kcat 0.53 s^-1, concentration(S-Adenosylmethioninamine) 3.8e-05 M, kcat/Km(Bis(3-aminopropyl)amine) 9.2e+05 M^-1 s^-1, concentration(Bis(3-aminopropyl)amine) 5e-07 to 2e-06 M

Reaction: S-Adenosylmethioninamine + Bis(3-aminopropyl)amine <-> 5'-Deoxy-5'-(methylthio)adenosine + Norspermine (SABIO-RK)
KEGG Reaction: R11088
MetaNetX Reaction: MNXR114389
Rhea Reaction: 42866 42867 42864 42865
MetaCyc Reaction: RXN-15698